Organism: Ralstonia nicotianae (strain ATCC BAA-1114 / GMI1000) (Ralstonia solanacearum)

Member: Thymidylate synthase, gene thyA (RSc0947), UniProt Q8Y0U6, EC 2.1.1.45
  dUMP + (6R)-5,10-methylene-5,6,7,8-tetrahydrofolate = 7,8-dihydrofolate + dTMP [RHEA:12104]
  Location: Cytoplasm
  Evidence for the pathway: by sequence model

Pathway: dTTP biosynthesis (pyrimidine metabolism) in Ralstonia nicotianae (strain ATCC BAA-1114 / GMI1000) (Ralstonia solanacearum).
